LGTN (Homo sapiens): relations recorded in Comparative Toxicogenomics Database
This database curates links between chemicals and genes. Its gene-to-gene pairs are inferred by rule, often only because both genes are linked to the same chemical, so the cited papers may not show a direct effect.

LGTN is affected by CGP 52608 [PMID 28238834]; benzo[a]pyrene [PMID 27901495]; disodium selenite [PMID 18175754]; phenobarbital [PMID 19159669]; tunicamycin [PMID 29453283].
LGTN is in a complex with RORA.